AHCYL2 (Homo sapiens): relations recorded in Recon X
These relations were computed from reaction records, so a cited paper may support only one of the underlying steps.

AHCYL2 catalyses a step that precedes the step catalysed by ADA [PMID 6947796, 12381379, 15016824]; ADK [PMID 970863]; AHCY [PMID 2596825, 12590576]; FASN [PMID 1550832, 8438778]; PNP [PMID 6087295, 9305963]; SLC29A1 [PMID 10722669, 12838422, 14607828]; SLC29A2 [PMID 10722669, 12838422]; SLC29A3 [PMID 2925670, 12838422, 15701636].
AHCYL2 controls consumption of L-adenosylselenohomocysteine.
AHCYL2 controls production of Se-methylselenocysteine; adenosine.